Caption: Schematic representation of JNK signaling. The JNK pathway is activated in multiple cells by various extracellular factors (including stresses and cytokines) and is involved in different cellular processes through multiple intracellular signaling. Extracellular factors lead to the activation of mitogen-activated protein kinase kinase kinases (MAPKKKs). MAPKKK activates either MAP kinase kinase 4 or 7; both MAPKK4/7 activates the JNKs MAPK. JNK activation leads to specific substrates activation and subsequent cell transcription. ASK, activator of S-phase kinase; ATF, activating transcription factor; Elk-1, member of the ETS oncogene family; JNK, c-Jun NH2-terminal kinase.
Paper: XG-102 administered to healthy male volunteers as a single intravenous infusion: a randomized, double-blind, placebo-controlled, dose-escalating study. Catherine Deloche, et al. Pharmacol Res Perspect. 2014 Feb;2(1):e00020. PMC4186400, Figure 1
Pathway figure: JNK signaling
